Curated chemical-gene interactions, Comparative Toxicogenomics Database (part 12 of 14)
Organism: Homo sapiens

- [[Gasoline co-treated with Ethanol] results in increased abundance of [Particulate Matter co-treated with the compound]] which results in decreased expression of SFTA1P mRNA (PMID 29432896)
- [[Gasoline co-treated with isobutyl alcohol] results in increased abundance of [Particulate Matter co-treated with the compound]] which results in decreased expression of SFTA1P mRNA (PMID 29432896)
- [Gasoline results in increased abundance of [Particulate Matter co-treated with the compound]] which results in decreased expression of SFTA1P mRNA (PMID 29432896)
- [[Gasoline co-treated with isobutyl alcohol] results in increased abundance of [Particulate Matter co-treated with the compound]] which results in decreased expression of SFXN4 mRNA (PMID 29432896)
- [[Gasoline co-treated with Ethanol] results in increased abundance of [Particulate Matter co-treated with the compound]] which results in decreased expression of SGK1 mRNA (PMID 29432896)
- [[Gasoline co-treated with 1-Butanol] results in increased abundance of [Particulate Matter co-treated with the compound]] which results in decreased expression of SGPP2 mRNA (PMID 29432896)
- [[Gasoline co-treated with isobutyl alcohol] results in increased abundance of [Particulate Matter co-treated with the compound]] which results in decreased expression of SGPP2 mRNA (PMID 29432896)
- [[Gasoline co-treated with 1-Butanol] results in increased abundance of [Particulate Matter co-treated with the compound]] which results in increased expression of SGSH mRNA (PMID 29432896)
- [[Gasoline co-treated with Ethanol] results in increased abundance of [Particulate Matter co-treated with the compound]] which results in increased expression of SGTA mRNA (PMID 29432896)
- [[Gasoline co-treated with 1-Butanol] results in increased abundance of [Particulate Matter co-treated with the compound]] which results in increased expression of SH2B3 mRNA (PMID 29432896)
- [[Gasoline co-treated with isobutyl alcohol] results in increased abundance of [Particulate Matter co-treated with the compound]] which results in increased expression of SH2B3 mRNA (PMID 29432896)
- [[Gasoline co-treated with 1-Butanol] results in increased abundance of [Particulate Matter co-treated with the compound]] which results in increased expression of SH3KBP1 mRNA (PMID 29432896)
- [[Gasoline co-treated with 1-Butanol] results in increased abundance of [Particulate Matter co-treated with the compound]] which results in increased expression of SH3PXD2A mRNA (PMID 29432896)
- [[Gasoline co-treated with Ethanol] results in increased abundance of [Particulate Matter co-treated with the compound]] which results in increased expression of SH3PXD2A mRNA (PMID 29432896)
- [Gasoline results in increased abundance of [Particulate Matter co-treated with the compound]] which results in increased expression of SH3PXD2A mRNA (PMID 29432896)
- [[Gasoline co-treated with 1-Butanol] results in increased abundance of [Particulate Matter co-treated with the compound]] which results in increased expression of SH3TC1 mRNA (PMID 29432896)
- [Gasoline results in increased abundance of [Particulate Matter co-treated with the compound]] which results in increased expression of SHISA2 mRNA (PMID 29432896)
- [[Gasoline co-treated with 1-Butanol] results in increased abundance of [Particulate Matter co-treated with the compound]] which results in increased expression of SHMT2 mRNA (PMID 29432896)
- [Gasoline results in increased abundance of [Particulate Matter co-treated with the compound]] which results in increased expression of SHMT2 mRNA (PMID 29432896)
- [Gasoline results in increased abundance of [Particulate Matter co-treated with the compound]] which results in increased expression of SHROOM4 mRNA (PMID 29432896)
- [[Gasoline co-treated with 1-Butanol] results in increased abundance of [Particulate Matter co-treated with the compound]] which results in increased expression of SIK1 mRNA (PMID 29432896)
- [[Gasoline co-treated with 1-Butanol] results in increased abundance of [Particulate Matter co-treated with the compound]] which results in increased expression of SINHCAF mRNA (PMID 29432896)
- [[Gasoline co-treated with Ethanol] results in increased abundance of [Particulate Matter co-treated with the compound]] which results in decreased expression of SIP1 mRNA (PMID 29432896)
- [[Gasoline co-treated with 1-Butanol] results in increased abundance of [Particulate Matter co-treated with the compound]] which results in decreased expression of SIPA1 mRNA (PMID 29432896)
- [[Gasoline co-treated with 1-Butanol] results in increased abundance of [Particulate Matter co-treated with the compound]] which results in increased expression of SIVA1 mRNA (PMID 29432896)
- [[Gasoline co-treated with Ethanol] results in increased abundance of [Particulate Matter co-treated with the compound]] which results in decreased expression of SKA3 mRNA (PMID 29432896)
- [Gasoline results in increased abundance of [Particulate Matter co-treated with the compound]] which results in decreased expression of SKA3 mRNA (PMID 29432896)
- [[Gasoline co-treated with isobutyl alcohol] results in increased abundance of [Particulate Matter co-treated with the compound]] which results in decreased expression of SLC11A2 mRNA (PMID 29432896)
- [[Gasoline co-treated with 1-Butanol] results in increased abundance of [Particulate Matter co-treated with the compound]] which results in decreased expression of SLC16A14 mRNA (PMID 29432896)
- [[Gasoline co-treated with Ethanol] results in increased abundance of [Particulate Matter co-treated with the compound]] which results in decreased expression of SLC16A14 mRNA (PMID 29432896)
- [Gasoline results in increased abundance of [Particulate Matter co-treated with the compound]] which results in decreased expression of SLC16A14 mRNA (PMID 29432896)
- [[Gasoline co-treated with 1-Butanol] results in increased abundance of [Particulate Matter co-treated with the compound]] which results in increased expression of SLC16A5 mRNA (PMID 29432896)
- [Gasoline results in increased abundance of [Particulate Matter co-treated with the compound]] which results in increased expression of SLC1A5 mRNA (PMID 29432896)
- [[Gasoline co-treated with 1-Butanol] results in increased abundance of [Particulate Matter co-treated with the compound]] which results in increased expression of SLC20A1 mRNA (PMID 29432896)
- [Gasoline results in increased abundance of [Particulate Matter co-treated with the compound]] which results in increased expression of SLC20A1 mRNA (PMID 29432896)
- [[Gasoline co-treated with 1-Butanol] results in increased abundance of [Particulate Matter co-treated with the compound]] which results in increased expression of SLC22A23 mRNA (PMID 29432896)
- [[Gasoline co-treated with 1-Butanol] results in increased abundance of [Particulate Matter co-treated with the compound]] which results in decreased expression of SLC26A6 mRNA (PMID 29432896)
- [[Gasoline co-treated with isobutyl alcohol] results in increased abundance of [Particulate Matter co-treated with the compound]] which results in decreased expression of SLC26A6 mRNA (PMID 29432896)
- [Gasoline results in increased abundance of [Particulate Matter co-treated with the compound]] which results in decreased expression of SLC26A6 mRNA (PMID 29432896)
- [Gasoline results in increased abundance of [Particulate Matter co-treated with the compound]] which results in decreased expression of SLC2A8 mRNA (PMID 29432896)
- [[Gasoline co-treated with 1-Butanol] results in increased abundance of [Particulate Matter co-treated with the compound]] which results in increased expression of SLC30A1 mRNA (PMID 29432896)
- [[Gasoline co-treated with isobutyl alcohol] results in increased abundance of [Particulate Matter co-treated with the compound]] which results in decreased expression of SLC33A2 mRNA (PMID 29432896)
- [[Gasoline co-treated with 1-Butanol] results in increased abundance of [Particulate Matter co-treated with the compound]] which results in decreased expression of SLC35A1 mRNA (PMID 29432896)
- [[Gasoline co-treated with Ethanol] results in increased abundance of [Particulate Matter co-treated with the compound]] which results in decreased expression of SLC35A1 mRNA (PMID 29432896)
- [[Gasoline co-treated with 1-Butanol] results in increased abundance of [Particulate Matter co-treated with the compound]] which results in increased expression of SLC3A2 mRNA (PMID 29432896)
- [[Gasoline co-treated with Ethanol] results in increased abundance of [Particulate Matter co-treated with the compound]] which results in increased expression of SLC3A2 mRNA (PMID 29432896)
- [Gasoline results in increased abundance of [Particulate Matter co-treated with the compound]] which results in increased expression of SLC3A2 mRNA (PMID 29432896)
- [[Gasoline co-treated with isobutyl alcohol] results in increased abundance of [Particulate Matter co-treated with the compound]] which results in decreased expression of SLC43A3 mRNA (PMID 29432896)
- [[Gasoline co-treated with 1-Butanol] results in increased abundance of [Particulate Matter co-treated with the compound]] which results in decreased expression of SLC44A1 mRNA (PMID 29432896)
- [[Gasoline co-treated with Ethanol] results in increased abundance of [Particulate Matter co-treated with the compound]] which results in decreased expression of SLC44A1 mRNA (PMID 29432896)
- [[Gasoline co-treated with isobutyl alcohol] results in increased abundance of [Particulate Matter co-treated with the compound]] which results in decreased expression of SLC44A1 mRNA (PMID 29432896)
- [[Gasoline co-treated with 1-Butanol] results in increased abundance of [Particulate Matter co-treated with the compound]] which results in decreased expression of SLC44A4 mRNA (PMID 29432896)
- [[Gasoline co-treated with 1-Butanol] results in increased abundance of [Particulate Matter co-treated with the compound]] which results in decreased expression of SLC4A5 mRNA (PMID 29432896)
- [Gasoline results in increased abundance of [Particulate Matter co-treated with the compound]] which results in decreased expression of SLC4A5 mRNA (PMID 29432896)
- [[Gasoline co-treated with 1-Butanol] results in increased abundance of [Particulate Matter co-treated with the compound]] which results in increased expression of SLC6A9 mRNA (PMID 29432896)
- [[Gasoline co-treated with Ethanol] results in increased abundance of [Particulate Matter co-treated with the compound]] which results in increased expression of SLC6A9 mRNA (PMID 29432896)
- [Gasoline results in increased abundance of [Particulate Matter co-treated with the compound]] which results in increased expression of SLC6A9 mRNA (PMID 29432896)
- [[Gasoline co-treated with 1-Butanol] results in increased abundance of [Particulate Matter co-treated with the compound]] which results in decreased expression of SLC71A3P mRNA (PMID 29432896)
- [Gasoline results in increased abundance of [Particulate Matter co-treated with the compound]] which results in increased expression of SLC7A1 mRNA (PMID 29432896)
- [[Gasoline co-treated with 1-Butanol] results in increased abundance of [Particulate Matter co-treated with the compound]] which results in increased expression of SLC7A5 mRNA (PMID 29432896)
- [[Gasoline co-treated with Ethanol] results in increased abundance of [Particulate Matter co-treated with the compound]] which results in increased expression of SLC7A5 mRNA (PMID 29432896)
- [Gasoline results in increased abundance of [Particulate Matter co-treated with the compound]] which results in increased expression of SLC7A5 mRNA (PMID 29432896)
- [[Gasoline co-treated with Ethanol] results in increased abundance of [Particulate Matter co-treated with the compound]] which results in decreased expression of SLF2 mRNA (PMID 29432896)
- [[Gasoline co-treated with isobutyl alcohol] results in increased abundance of [Particulate Matter co-treated with the compound]] which results in decreased expression of SLF2 mRNA (PMID 29432896)
- [[Gasoline co-treated with 1-Butanol] results in increased abundance of [Particulate Matter co-treated with the compound]] which results in increased expression of SMAD3 mRNA (PMID 29432896)
- [[Gasoline co-treated with 1-Butanol] results in increased abundance of [Particulate Matter co-treated with the compound]] which results in increased expression of SMARCB1 mRNA (PMID 29432896)
- [[Gasoline co-treated with 1-Butanol] results in increased abundance of [Particulate Matter co-treated with the compound]] which results in increased expression of SNAI2 mRNA (PMID 29432896)
- [[Gasoline co-treated with Ethanol] results in increased abundance of [Particulate Matter co-treated with the compound]] which results in decreased expression of SNCA mRNA (PMID 29432896)
- [Gasoline results in increased abundance of [Particulate Matter co-treated with the compound]] which results in decreased expression of SNCA mRNA (PMID 29432896)
- [Gasoline results in increased abundance of [Particulate Matter co-treated with the compound]] which results in increased expression of SNHG15 mRNA (PMID 29432896)
- [[Gasoline co-treated with isobutyl alcohol] results in increased abundance of [Particulate Matter co-treated with the compound]] which results in decreased expression of SNHG6 mRNA (PMID 29432896)
- [[Gasoline co-treated with 1-Butanol] results in increased abundance of [Particulate Matter co-treated with the compound]] which results in increased expression of SNHG7 mRNA (PMID 29432896)
- [[Gasoline co-treated with Ethanol] results in increased abundance of [Particulate Matter co-treated with the compound]] which results in increased expression of SNHG7 mRNA (PMID 29432896)
- [Gasoline results in increased abundance of [Particulate Matter co-treated with the compound]] which results in increased expression of SNHG7 mRNA (PMID 29432896)
- [Gasoline results in increased abundance of [Particulate Matter co-treated with the compound]] which results in increased expression of SNHG8 mRNA (PMID 29432896)
- [[Gasoline co-treated with isobutyl alcohol] results in increased abundance of [Particulate Matter co-treated with the compound]] which results in decreased expression of SNIP1 mRNA (PMID 29432896)
- [[Gasoline co-treated with 1-Butanol] results in increased abundance of [Particulate Matter co-treated with the compound]] which results in increased expression of SNORD104 mRNA (PMID 29432896)
- [[Gasoline co-treated with Ethanol] results in increased abundance of [Particulate Matter co-treated with the compound]] which results in increased expression of SNORD104 mRNA (PMID 29432896)
- [Gasoline results in increased abundance of [Particulate Matter co-treated with the compound]] which results in increased expression of SNORD104 mRNA (PMID 29432896)
- [[Gasoline co-treated with isobutyl alcohol] results in increased abundance of [Particulate Matter co-treated with the compound]] which results in decreased expression of SNORD96A mRNA (PMID 29432896)
- [[Gasoline co-treated with isobutyl alcohol] results in increased abundance of [Particulate Matter co-treated with the compound]] which results in decreased expression of SNRNP25 mRNA (PMID 29432896)
- [Gasoline results in increased abundance of [Particulate Matter co-treated with the compound]] which results in decreased expression of SNRNP25 mRNA (PMID 29432896)
- [Gasoline results in increased abundance of [Particulate Matter co-treated with the compound]] which results in decreased expression of SNRPF mRNA (PMID 29432896)
- [[Gasoline co-treated with Ethanol] results in increased abundance of [Particulate Matter co-treated with the compound]] which results in decreased expression of SNRPG mRNA (PMID 29432896)
- [[Gasoline co-treated with 1-Butanol] results in increased abundance of [Particulate Matter co-treated with the compound]] which results in decreased expression of SNRPGP15 mRNA (PMID 29432896)
- [[Gasoline co-treated with Ethanol] results in increased abundance of [Particulate Matter co-treated with the compound]] which results in decreased expression of SNRPGP2 mRNA (PMID 29432896)
- [[Gasoline co-treated with 1-Butanol] results in increased abundance of [Particulate Matter co-treated with the compound]] which results in increased expression of SNU13 mRNA (PMID 29432896)
- [[Gasoline co-treated with isobutyl alcohol] results in increased abundance of [Particulate Matter co-treated with the compound]] which results in increased expression of SNX5P2 mRNA (PMID 29432896)
- [[Gasoline co-treated with isobutyl alcohol] results in increased abundance of [Particulate Matter co-treated with the compound]] which results in decreased expression of SNX8 mRNA (PMID 29432896)
- [Gasoline results in increased abundance of [Particulate Matter co-treated with the compound]] which results in increased expression of SORBS3 mRNA (PMID 29432896)
- [[Gasoline co-treated with 1-Butanol] results in increased abundance of [Particulate Matter co-treated with the compound]] which results in decreased expression of SORT1 mRNA (PMID 29432896)
- [[Gasoline co-treated with 1-Butanol] results in increased abundance of [Particulate Matter co-treated with the compound]] which results in increased expression of SOX15 mRNA (PMID 29432896)
- [[Gasoline co-treated with Ethanol] results in increased abundance of [Particulate Matter co-treated with the compound]] which results in increased expression of SOX15 mRNA (PMID 29432896)
- [[Gasoline co-treated with isobutyl alcohol] results in increased abundance of [Particulate Matter co-treated with the compound]] which results in increased expression of SOX15 mRNA (PMID 29432896)
- [Gasoline results in increased abundance of [Particulate Matter co-treated with the compound]] which results in increased expression of SOX15 mRNA (PMID 29432896)
- [[Gasoline co-treated with 1-Butanol] results in increased abundance of [Particulate Matter co-treated with the compound]] which results in increased expression of SOX7 mRNA (PMID 29432896)
- [[Gasoline co-treated with 1-Butanol] results in increased abundance of [Particulate Matter co-treated with the compound]] which results in decreased expression of SP1 mRNA (PMID 29432896)
- [[Gasoline co-treated with isobutyl alcohol] results in increased abundance of [Particulate Matter co-treated with the compound]] which results in decreased expression of SPA17 mRNA (PMID 29432896)
- [[Gasoline co-treated with isobutyl alcohol] results in increased abundance of [Particulate Matter co-treated with the compound]] which results in increased expression of SPATS2L mRNA (PMID 29432896)
- [[Gasoline co-treated with 1-Butanol] results in increased abundance of [Particulate Matter co-treated with the compound]] which results in decreased expression of SPC24 mRNA (PMID 29432896)
- [[Gasoline co-treated with 1-Butanol] results in increased abundance of [Particulate Matter co-treated with the compound]] which results in decreased expression of SPDYE8 mRNA (PMID 29432896)
- [[Gasoline co-treated with 1-Butanol] results in increased abundance of [Particulate Matter co-treated with the compound]] which results in increased expression of SPHK1 mRNA (PMID 29432896)
- [[Gasoline co-treated with Ethanol] results in increased abundance of [Particulate Matter co-treated with the compound]] which results in increased expression of SPHK1 mRNA (PMID 29432896)
- [[Gasoline co-treated with isobutyl alcohol] results in increased abundance of [Particulate Matter co-treated with the compound]] which results in increased expression of SPHK1 mRNA (PMID 29432896)
- [Gasoline results in increased abundance of [Particulate Matter co-treated with the compound]] which results in increased expression of SPHK1 mRNA (PMID 29432896)
- [[Gasoline co-treated with isobutyl alcohol] results in increased abundance of [Particulate Matter co-treated with the compound]] which results in decreased expression of SPHK2 mRNA (PMID 29432896)
- [[Gasoline co-treated with 1-Butanol] results in increased abundance of [Particulate Matter co-treated with the compound]] which results in increased expression of SPINT1 mRNA (PMID 29432896)
- [[Gasoline co-treated with 1-Butanol] results in increased abundance of [Particulate Matter co-treated with the compound]] which results in increased expression of SPINT2 mRNA (PMID 29432896)
- [[Gasoline co-treated with Ethanol] results in increased abundance of [Particulate Matter co-treated with the compound]] which results in increased expression of SPINT2 mRNA (PMID 29432896)
- [[Gasoline co-treated with 1-Butanol] results in increased abundance of [Particulate Matter co-treated with the compound]] which results in increased expression of SPOCD1 mRNA (PMID 29432896)
- [[Gasoline co-treated with Ethanol] results in increased abundance of [Particulate Matter co-treated with the compound]] which results in increased expression of SPOCD1 mRNA (PMID 29432896)
- [Gasoline results in increased abundance of [Particulate Matter co-treated with the compound]] which results in increased expression of SPOCD1 mRNA (PMID 29432896)
- [[Gasoline co-treated with 1-Butanol] results in increased abundance of [Particulate Matter co-treated with the compound]] which results in decreased expression of SPOUT1 mRNA (PMID 29432896)
- [[Gasoline co-treated with Ethanol] results in increased abundance of [Particulate Matter co-treated with the compound]] which results in decreased expression of SPRY1 mRNA (PMID 29432896)
- [[Gasoline co-treated with isobutyl alcohol] results in increased abundance of [Particulate Matter co-treated with the compound]] which results in increased expression of SPRY2 mRNA (PMID 29432896)
- [[Gasoline co-treated with 1-Butanol] results in increased abundance of [Particulate Matter co-treated with the compound]] which results in increased expression of SPSB1 mRNA (PMID 29432896)
- [[Gasoline co-treated with 1-Butanol] results in increased abundance of [Particulate Matter co-treated with the compound]] which results in increased expression of SPTAN1 mRNA (PMID 29432896)
- [Gasoline results in increased abundance of [Particulate Matter co-treated with the compound]] which results in increased expression of SPTAN1 mRNA (PMID 29432896)
- [[Gasoline co-treated with Ethanol] results in increased abundance of [Particulate Matter co-treated with the compound]] which results in decreased expression of SQLE mRNA (PMID 29432896)
- [Gasoline results in increased abundance of [Particulate Matter co-treated with the compound]] which results in decreased expression of SQLE mRNA (PMID 29432896)
- [Gasoline results in increased abundance of [Particulate Matter co-treated with the compound]] which results in increased expression of SRP19 mRNA (PMID 29432896)
- [[Gasoline co-treated with Ethanol] results in increased abundance of [Particulate Matter co-treated with the compound]] which results in decreased expression of SRP54 mRNA (PMID 29432896)
- [[Gasoline co-treated with isobutyl alcohol] results in increased abundance of [Particulate Matter co-treated with the compound]] which results in decreased expression of SRP54 mRNA (PMID 29432896)
- [[Gasoline co-treated with Ethanol] results in increased abundance of [Particulate Matter co-treated with the compound]] which results in decreased expression of SRP9 mRNA (PMID 29432896)
- [[Gasoline co-treated with isobutyl alcohol] results in increased abundance of [Particulate Matter co-treated with the compound]] which results in decreased expression of SRP9P1 mRNA (PMID 29432896)
- [Gasoline results in increased abundance of [Particulate Matter co-treated with the compound]] which results in increased expression of SRSF5 mRNA (PMID 29432896)
- [[Gasoline co-treated with 1-Butanol] results in increased abundance of [Particulate Matter co-treated with the compound]] which results in increased expression of SRXN1 mRNA (PMID 29432896)
- [Gasoline results in increased abundance of [Particulate Matter co-treated with the compound]] which results in increased expression of SRXN1 mRNA (PMID 29432896)
- [[Gasoline co-treated with Ethanol] results in increased abundance of [Particulate Matter co-treated with the compound]] which results in decreased expression of SS18L2 mRNA (PMID 29432896)
- [[Gasoline co-treated with Ethanol] results in increased abundance of [Particulate Matter co-treated with the compound]] which results in decreased expression of SSBP1 mRNA (PMID 29432896)
- [[Gasoline co-treated with 1-Butanol] results in increased abundance of [Particulate Matter co-treated with the compound]] which results in increased expression of ST14 mRNA (PMID 29432896)
- [[Gasoline co-treated with Ethanol] results in increased abundance of [Particulate Matter co-treated with the compound]] which results in increased expression of ST14 mRNA (PMID 29432896)
- [[Gasoline co-treated with isobutyl alcohol] results in increased abundance of [Particulate Matter co-treated with the compound]] which results in increased expression of ST14 mRNA (PMID 29432896)
- [Gasoline results in increased abundance of [Particulate Matter co-treated with the compound]] which results in decreased expression of ST3GAL5 mRNA (PMID 29432896)
- [[Gasoline co-treated with 1-Butanol] results in increased abundance of [Particulate Matter co-treated with the compound]] which results in increased expression of STARD10 mRNA (PMID 29432896)
- [[Gasoline co-treated with Ethanol] results in increased abundance of [Particulate Matter co-treated with the compound]] which results in increased expression of STC2 mRNA (PMID 29432896)
- [Gasoline results in increased abundance of [Particulate Matter co-treated with the compound]] which results in increased expression of STC2 mRNA (PMID 29432896)
- [[Gasoline co-treated with isobutyl alcohol] results in increased abundance of [Particulate Matter co-treated with the compound]] which results in increased expression of STK26 mRNA (PMID 29432896)
- [[Gasoline co-treated with isobutyl alcohol] results in increased abundance of [Particulate Matter co-treated with the compound]] which results in decreased expression of STMN1 mRNA (PMID 29432896)
- [Gasoline results in increased abundance of [Particulate Matter co-treated with the compound]] which results in decreased expression of STMN3 mRNA (PMID 29432896)
- [Gasoline results in increased abundance of [Particulate Matter co-treated with the compound]] which results in decreased expression of STX2 mRNA (PMID 29432896)
- [[Gasoline co-treated with isobutyl alcohol] results in increased abundance of [Particulate Matter co-treated with the compound]] which results in decreased expression of STX8 mRNA (PMID 29432896)
- [[Gasoline co-treated with 1-Butanol] results in increased abundance of [Particulate Matter co-treated with the compound]] which results in increased expression of STXBP2 mRNA (PMID 29432896)
- SULT1A1 protein affects the metabolism of the compound (PMID 15122594, 15743503)
- [Gasoline results in increased abundance of [Particulate Matter co-treated with the compound]] which results in decreased expression of SUN2 mRNA (PMID 29432896)
- [[Gasoline co-treated with 1-Butanol] results in increased abundance of [Particulate Matter co-treated with the compound]] which results in decreased expression of SVEP1 mRNA (PMID 29432896)
- [[Gasoline co-treated with Ethanol] results in increased abundance of [Particulate Matter co-treated with the compound]] which results in increased expression of SYT8 mRNA (PMID 29432896)
- [[Gasoline co-treated with 1-Butanol] results in increased abundance of [Particulate Matter co-treated with the compound]] which results in increased expression of SYVN1 mRNA (PMID 29432896)
- [[Gasoline co-treated with 1-Butanol] results in increased abundance of [Particulate Matter co-treated with the compound]] which results in increased expression of TACC2 mRNA (PMID 29432896)
- [Gasoline results in increased abundance of [Particulate Matter co-treated with the compound]] which results in increased expression of TACC2 mRNA (PMID 29432896)
- [[Gasoline co-treated with 1-Butanol] results in increased abundance of [Particulate Matter co-treated with the compound]] which results in increased expression of TACSTD2 mRNA (PMID 29432896)
- [[Gasoline co-treated with Ethanol] results in increased abundance of [Particulate Matter co-treated with the compound]] which results in increased expression of TACSTD2 mRNA (PMID 29432896)
- [[Gasoline co-treated with isobutyl alcohol] results in increased abundance of [Particulate Matter co-treated with the compound]] which results in increased expression of TACSTD2 mRNA (PMID 29432896)

Compound: Polycyclic Aromatic Hydrocarbons (MeSH D011084)
